Organism: Beauveria bassiana (strain ARSEF 2860) (White muscardine disease fungus) (Tritirachium shiotae)

Member: L-ornithine N(5)-monooxygenase SIDA, gene SIDA, UniProt J4W6X9, EC 1.14.13.196
  L-ornithine + NADH + O2 = N(5)-hydroxy-L-ornithine + NAD(+) + H2O [RHEA:41512]
  L-ornithine + NADPH + O2 = N(5)-hydroxy-L-ornithine + NADP(+) + H2O [RHEA:41508]
  Cofactors: FAD
  Function: L-ornithine N(5)-monooxygenase; part of the gene cluster that mediates the biosynthesis of at least 11 siderophores, including beauverichelin A, dimerumic acid (DA), Na-dimethyl coprogen (NADC), eleutherazine B, ferricrocin (FC), fusarinine A, fusarinine C (FsC), metachelin A, mevalonolactone, rhodotorulic acid (RA) and tenellin (PubMed:39109629). This cocktail of siderophores for iron metabolism is essential for virulence, and more specifically for the fungal virulence in penetrating through the host cuticle (PubMed:39109629). Siderophore synthesis is also involved in conidial germination under iron-deficient conditions (PubMed:39109629). SIDA initiates the biosynthesis of these siderophores with the enzymatic hydroxylation of ornithine. SIDA is indispensable for the production of most siderophores including fusarinine C and ferricrocin but not mevalonolactone and eleutherazine B. However, SIDA mediates the metabolic interplay between synthesis of mevalonolactone and eleutherazine B and other siderophores (PubMed:39109629).
  Evidence for the pathway: experimental (PMID:39109629)
Member: Nonribosomal peptide synthetase SIDC, gene SIDC, UniProt J4KNP2, EC 6.3.2.-
  Cofactors: pantetheine 4'-phosphate
  Function: Nonribosomal peptide synthetase; part of the gene cluster that mediates the biosynthesis of at least 11 siderophores, including beauverichelin A, dimerumic acid (DA), Na-dimethyl coprogen (NADC), eleutherazine B, ferricrocin (FC), fusarinine A, fusarinine C (FsC), metachelin A, mevalonolactone, rhodotorulic acid (RA) and tenellin (PubMed:39109629). This cocktail of siderophores for iron metabolism is essential for virulence, and more specifically for the fungal virulence in penetrating through the host cuticle (PubMed:39109629). Siderophore synthesis is also involved in conidial germination under iron-deficient conditions (PubMed:39109629). SIDC catalyzes the assembly of ferricrocin whereas SIDD catalyzes the assembly of fusarinine C (PubMed:39109629).
  Evidence for the pathway: experimental (PMID:39109629)
Member: Nonribosomal peptide synthetase SIDD, gene SIDDA, UniProt J4UJF5, EC 6.3.2.-
  Cofactors: pantetheine 4'-phosphate
  Function: Nonribosomal peptide synthetase; part of the gene cluster that mediates the biosynthesis of at least 11 siderophores, including beauverichelin A, dimerumic acid (DA), Na-dimethyl coprogen (NADC), eleutherazine B, ferricrocin (FC), fusarinine A, fusarinine C (FsC), metachelin A, mevalonolactone, rhodotorulic acid (RA) and tenellin (PubMed:39109629). This cocktail of siderophores for iron metabolism is essential for virulence, and more specifically for the fungal virulence in penetrating through the host cuticle (PubMed:39109629). Siderophore synthesis is also involved in conidial germination under iron-deficient conditions (PubMed:39109629). SIDC catalyzes the assembly of ferricrocin whereas SIDD catalyzes the assembly of fusarinine C (PubMed:39109629).
  Evidence for the pathway: experimental (PMID:39109629)
Member: N(5)-hydroxyornithine:cis-anhydromevalonyl coenzyme A-N(5)-transacylase SIDF, gene SIDF, UniProt J4W0D1, EC 2.3.1.-
  Location: Peroxisome
  Function: Hydroxyornithine transacylase; part of the gene cluster that mediates the biosynthesis of at least 11 siderophores, including beauverichelin A, dimerumic acid (DA), Na-dimethyl coprogen (NADC), eleutherazine B, ferricrocin (FC), fusarinine A, fusarinine C (FsC), metachelin A, mevalonolactone, rhodotorulic acid (RA) and tenellin (PubMed:39109629). This cocktail of siderophores for iron metabolism is essential for virulence, and more specifically for the fungal virulence in penetrating through the host cuticle (PubMed:39109629). Siderophore synthesis is also involved in conidial germination under iron-deficient conditions (PubMed:39109629). For biosynthesis of fusarinine C, the transacylase SIDF transfers anhydromevalonyl to N(5)-hydroxyornithine. The required anhydromevalonyl-CoA moiety is derived from mevalonate by CoA ligation and dehydration catalyzed by SIDI and sidH respectively (By similarity).
  Evidence for the pathway: experimental (PMID:39109629)
Member: Mevalonyl-coenzyme A hydratase SIDH, gene SIDH, UniProt J4KLY0, EC 4.2.1.-
  Location: Peroxisome
  Function: Mevalonyl-coenzyme A hydratase; part of the gene cluster that mediates the biosynthesis of at least 11 siderophores, including beauverichelin A, dimerumic acid (DA), Na-dimethyl coprogen (NADC), eleutherazine B, ferricrocin (FC), fusarinine A, fusarinine C (FsC), metachelin A, mevalonolactone, rhodotorulic acid (RA) and tenellin (PubMed:39109629). This cocktail of siderophores for iron metabolism is essential for virulence, and more specifically for the fungal virulence in penetrating through the host cuticle (PubMed:39109629). Siderophore synthesis is also involved in conidial germination under iron-deficient conditions (PubMed:39109629). For biosynthesis of fusarinine C, the transacylase SIDF transfers anhydromevalonyl to N(5)-hydroxyornithine. The required anhydromevalonyl-CoA moiety is derived from mevalonate by CoA ligation and dehydration catalyzed by SIDI and sidH respectively (By similarity). SIDH is not essential for siderophore production, probably due to functional redundancy of this protein family, as there are 15 homologs of SIDH in B.bassiana (PubMed:39109629).
  Evidence for the pathway: experimental (PMID:39109629)
Member: Acyl-CoA ligase sidI, gene SIDI, UniProt J5JLF2, EC 6.2.1.-
  Location: Peroxisome
  Function: Acyl-CoA ligase; part of the gene cluster that mediates the biosynthesis of at least 11 siderophores, including beauverichelin A, dimerumic acid (DA), Na-dimethyl coprogen (NADC), eleutherazine B, ferricrocin (FC), fusarinine A, fusarinine C (FsC), metachelin A, mevalonolactone, rhodotorulic acid (RA) and tenellin (PubMed:39109629). This cocktail of siderophores for iron metabolism is essential for virulence, and more specifically for the fungal virulence in penetrating through the host cuticle (PubMed:39109629). Siderophore synthesis is also involved in conidial germination under iron-deficient conditions (PubMed:39109629). For biosynthesis of fusarinine C, the transacylase SIDF transfers anhydromevalonyl to N(5)-hydroxyornithine. The required anhydromevalonyl-CoA moiety is derived from mevalonate by CoA ligation and dehydration catalyzed by SIDI and sidH respectively (By similarity).
  Evidence for the pathway: experimental (PMID:39109629)
Member: N5-hydroxyornithine acetylase sidL, gene SIDL, UniProt J4VSL0, EC 2.3.1.-
  Location: Cytoplasm, cytosol
  Function: Acyltransferase; part of the gene cluster that mediates the biosynthesis of at least 11 siderophores, including beauverichelin A, dimerumic acid (DA), Na-dimethyl coprogen (NADC), eleutherazine B, ferricrocin (FC), fusarinine A, fusarinine C (FsC), metachelin A, mevalonolactone, rhodotorulic acid (RA) and tenellin (PubMed:39109629). This cocktail of siderophores for iron metabolism is essential for virulence, and more specifically for the fungal virulence in penetrating through the host cuticle (PubMed:39109629). Siderophore synthesis is also involved in conidial germination under iron-deficient conditions (PubMed:39109629). SIDL contributes to partial production of ferricrocin under iron-limiting conditions via the acetylation of N(5)-hydroxyornithine (PubMed:39109629).
  Evidence for the pathway: experimental (PMID:39109629)

Pathway: Siderophore biosynthesis in Beauveria bassiana (strain ARSEF 2860) (White muscardine disease fungus) (Tritirachium shiotae).
